Pathway figure: Escape From Treatment; the Different Faces of Leukemic Stem Cells and Therapy Resistance in Acute Myeloid Leukemia
Paper: Escape From Treatment; the Different Faces of Leukemic Stem Cells and Therapy Resistance in Acute Myeloid Leukemia. Noortje van Gils, et al. Front Oncol. 2021;11:659253. PMC8126717, F2
Possible Homo sapiens genes, matched automatically to the figure's text: BCL2, FABP4, MCL1, BRD4, MYC, CD36, CD44, EIF2A, IL3, ATF4, BAX, CXCR4, CXCL12, FOXM1, VCAM1, ICAM1, MSC
Possible Mus musculus genes, matched automatically to the figure's text: Suz12, Ezh1, Ezh2, Eed, Hoxa, Bcl2, Fabp4, Mcl1, Brd4, ac, Myc, Cd36, Cd44, Eif2a, Il3, Atf4, Bax, Cxcr4, Cxcl12, Il1, Foxm1, Msc

Caption: The different processes involved in therapy resistance in AML (stem) cells. Plasticity and therapy resistance: Within the hypoxic BM niche, persistent AML (stem) cells might exist prior to drug treatment or might become resistant and obtain leukemia re-initiating potential upon exposure to a treatment, such as chemotherapy or venetoclax. The transcriptional signature of AML LSCs is associated with “stemness” and leukemia-initiating capacity. LSCs aberrantly express lymphoid and myeloid antigens, including CD123, CCL1, CD25, CD32, CD44, GPR56 and IL1RAP. These cell surface markers differ within and between individual AML patients and can change during the course of the disease. Different processes are involved to induce therapy resistance: Epigenetically regulated therapy resistance (yellow box): LSCs and therapy-resistant AML cells show modulated expression of components of the PRC2 complex (i.e. EZH1/2), upregulation of BET proteins (i.e. Brd4), and altered methylation profile caused by enhanced HDM activity (i.e. LSD1, KDM2, KDM4, and KDM6) and HMT activity (i.e. DOT1L and G9a). These differential epigenetic processes induce transcriptional deregulation of genes, like MEIS1, Myc and HOXA. Microenvironment and therapy resistance (green box): In response to hypoxia, HIF-1α signaling promotes expression of VEGF, CXCR4, and SCF. CXCR4 on AML cells interact with CXCL12, increasing stromal protective effects. VEGF expressing ECs protect VEGFR3-expressing AML cells from chemotherapy-induced apoptosis, due to increased BCL2/Bax ratios. LSCs express VLA-4, VLA-5 and LFA-1 on their cell surface, which interact with the stromal ligands VCAM-1, ICAM-1 and fibronectin to support attachment to stromal cells, promoting NF-κB signaling. SCF enhances anti-apoptotic and proliferative effects of fibronectin expressed on AML cells. Pro-inflammatory cytokines, including TNFα, influence cell adhesion, promoting LSC survival and chemotherapy resistance through modulation of NF-κB signaling. Several members of the TGFβ family suppress proliferation of AML cells and enhance chemotherapy resistance. Metabolism and therapy resistance (orange box): AML LSCs often lack the ability to enhance glycolysis and therefore switch from anaerobic glycolysis to mitochondria-mediated OXPHOS to generate ATP. Therapy-resistant AML cells show increased mitochondrial mass and high OXPHOS. In addition to glucose, FFA can by metabolized to drive the TCA cycle and OXPHOS. Adipocytes, the major MSC present in the BM, support survival of AML cells by stimulating FAO and OXPHOS through fatty acid transfer. Part of the LSC population expresses the fatty acid transporter CD36 to control uptake of FFA. CPT1, regulated by PPAR, controls FAO translocation by conjugating FFA with carnitine for translocation into the mitochondrial matrix. FABP4 is involved in the interaction of adipocytes with LSCs. Furthermore, LSCs are able to reduce ROS production generated by mitochondria in response to hypoxia, by activation of autophagy. Inhibition of BCL2 by venetoclax efficiently reduces LSC survival by impairing homeostasis and inhibiting OXPHOS. Integrated Stress Response induced resistance (blue box): In response to stress stimuli, such as ROS, the PERK-eIF2α ISR pathway is activated in LSCs. eIF2α is phosphorylated by GCN2 or PERK, reducing global protein synthesis while allowing translation of specific genes, including ATF4. Increased activity of the ISR pathway protects LSCs to enable restoration of homeostasis favoring survival. Signaling and therapy resistance (purple box): Upregulation of FOXM1 activates the Wnt/β-catenin signaling pathway by direct binding to β-catenin, inhibiting its degradation, preserving LSC quiescence and promoting LSC self-renewal. Overexpression of miR-126 repress multiple components of the PI3K/Akt pathway, resulting in the proliferation of LSCs, delayed G0 exit of LSCs and enhances resistance to combination chemotherapy. AML, acute myeloid leukemia; ac, acetyl group; ATF4, activating transcription factor 4; ATP, adenosine tri-phosphate; BET, bromodomain and extra-terminal motif; Brd4, bromodomain-containing 4; BM, bone marrow; CCL1, C-type lectin-like molecule 1; CPT1, carnitine O-palmitoyltransferase 1; CXCR4, CXC chemokine receptor-type 4; CXCL12, CXC motif chemokine ligand 12; eIF2α, eukaryotic initiation factor 2α; EC, endothelial cells; EED, embryonic ectoderm development; EZH1/2, zeste homolog 1 or 2; FAO, fatty acid oxidation; FABP4, fatty acid binding protein 4; FFA, free fatty acids; GCN2, general control non-derepressible 2; HDM, histone demethylase; HIF-1α, hypoxia-inducing factor 1α; HMT, histone methyl transferase; HSC, hematopoietic stem cell; ICAM-1, intracellular adhesion molecule 1; IL3, interleukin 3; ISR, integrated stress response; KDM, histone lysine demethylase; LFA-1, lymphocyte function-associated antigen 1; LSD1, lysine-specific histone demethylase 1; LSCs, leukemic stem cells; me, methyl group; MSC, mesenchymal stromal cells; NF-κB, nuclear factor κB; P, phosphorylation; PPAR, peroxisome proliferator-activated receptor; PERK, protein kinase RNA-like ER kinase; PI3K, phosphatidylinositol 3-kinase; PRC2, polycomb complex 2; ROS, reactive oxygen species; SCF, stem cell factor; SUZ12, suppressor of zeste 12; TCA, tricarboxylic acid cycle; TGFβ, transforming growth factor β; tmTNFα, transmembrane tumor necrosis factor α; VCAM-1, vascular cell adhesion molecule 1; VEGF, vascular endothelial growth factor; VEGFR, vascular endothelial growth factor receptor; VLA-4, very late antigen-4; VLA-5, very late antigen-5.
